Reaction: 2 a reduced two electron carrier + phenazine-1-carboxylate = 2 Acceptor + 5,10-dihydrophenazine-1,6-dicarboxylate
Not balanced or not checked.
Compounds:
- a reduced two electron carrier (MNXM36; metacycM:Donor-H2), H4*, charge 0, SMILES [H][*]([H])([H])[H]
- phenazine-1-carboxylate (MNXM9013; chebi:62248), C13H7N2O2, charge -1, SMILES O=C([O-])C1=C2N=C3C=CC=CC3=NC2=CC=C1
- Acceptor (MNXM8975; keggC:C00028)
- 5,10-dihydrophenazine-1,6-dicarboxylate (MNXM9385; chebi:131979), C14H8N2O4, charge -2, SMILES O=C([O-])C1=CC=CC2=C1NC1=CC=CC(C(=O)[O-])=C1N2

The same reaction in each source database:
- ModelSEED: 2 Acceptor + (1R)-1,2,10,10a-tetrahydrophenazine-1-carboxylate = phenazine-1-carboxylic acid + 2 Donor-H2

Names: phenazine-1-carboxylate; RXN-12020.c

Source identifiers: ModelSEED rxn22317
MetaNetX MNXR176245
